Photocatalytic degradation mechanism of MB using l-Cys-rGO-AgNPs under LED light (15W, 420–430 nm), involving photoexcitation, SPR-induced charge separation, ROS generation, and MB oxidation to CO2 and H2O
Green Synthesis
of l‑Cysteine-Functionalized
rGO-Silver Nanoparticles for Enhanced Photocatalytic and Antibacterial
Applications. Yasamin Soltanifar, et al. ACS Omega. 2025 Sep 26;10(39). PMC12508982, F6

Photocatalytic degradation mechanism of MB using l-Cys-rGO-AgNPs under LED light (15W, 420–430 nm), involving photoexcitation, SPR-induced charge separation, ROS generation, and MB oxidation to CO2 and H2O. Ag+ release may act as a secondary contributing pathway
